L-valine biosynthesis in Arabidopsis thaliana (Mouse-ear cress)

Class: Amino-acid biosynthesis

Sub-pathway: L-valine from pyruvate
Step 1 of 4: Acetolactate synthase small subunit 1, chloroplastic, gene AHASS1 (At2g31810), UniProt Q93YZ7
  Location: Plastid, chloroplast. Peroxisome
  Function: Regulatory subunit of acetohydroxy-acid synthase (PubMed:11389597, PubMed:11852076, PubMed:28388946). Involved in the feed-back inhibition by branched-chain amino acids (PubMed:11389597, PubMed:11852076, PubMed:28388946). Contains 2 repeats, each of them being able to activate partially the catalytic subunit (PubMed:11389597, PubMed:11852076). The enzyme reconstituted with the first repeat is inhibited by leucine, but not by valine or isoleucine and the enzyme reconstituted with the second repeat is not inhibited by any branched-chain amino acid (PubMed:11389597, PubMed:11852076). In vitro, inhibited by valine and leucine, but not isoleucine (PubMed:28522547). Involved in valine and leucine homeostasis (PubMed:28522547). Required for reproductive development and sodium homeostasis (PubMed:28388946). May play a role under prolonged flooding or oxygen deficiency (PubMed:34834615).
Step 1 of 4: Acetolactate synthase small subunit 2, chloroplastic, gene AHASS2 (At5g16290), UniProt Q9FFF4
  Location: Plastid, chloroplast. Peroxisome
  Function: Regulatory subunit of acetohydroxy-acid synthase (PubMed:20497381, PubMed:28388946). Involved in the feed-back inhibition by branched-chain amino acids but not in herbicide tolerance (PubMed:20497381, PubMed:28388946). May play a role in valine and isoleucine-mediated feedback inhibition in roots (PubMed:28388946). In vitro, inhibited by valine, but not leucine or isoleucine (PubMed:28522547). Required for reproductive development and sodium homeostasis (PubMed:28388946).
Step 1 of 4: Acetolactate synthase, chloroplastic, gene ALS (At3g48560), UniProt P17597, EC 2.2.1.6
  2 pyruvate + H(+) = (2S)-2-acetolactate + CO2 [RHEA:25249]
  Cofactors: Mg(2+), FAD, thiamine diphosphate
  Regulation: Inhibited by asymmetric aryl disulfides, triazolopyrimidine sulfonanilide compounds, isatin derivatives, and sulfonylurea and imidazolinone herbicides. Insensitive to feed-back inhibition by branched-chain amino acids.
  Location: Plastid, chloroplast
Step 2 of 4: Ketol-acid reductoisomerase, chloroplastic, gene At3g58610, UniProt Q05758, EC 1.1.1.86
  (2R)-2,3-dihydroxy-3-methylbutanoate + NADP(+) = (2S)-2-acetolactate + NADPH + H(+) [RHEA:22068]
  (2R,3R)-2,3-dihydroxy-3-methylpentanoate + NADP(+) = (S)-2-ethyl-2-hydroxy-3-oxobutanoate + NADPH + H(+) [RHEA:13493]
  Cofactors: Mg(2+)
  Location: Plastid, chloroplast
Step 3 of 4: Dihydroxy-acid dehydratase, chloroplastic, gene DHAD (At3g23940), UniProt Q9LIR4, EC 4.2.1.9
  (2R)-2,3-dihydroxy-3-methylbutanoate => 3-methyl-2-oxobutanoate + H2O [RHEA:24809] PMID:29995859
  (2R,3R)-2,3-dihydroxy-3-methylpentanoate => (S)-3-methyl-2-oxopentanoate + H2O [RHEA:27694]
  Cofactors: [2Fe-2S] cluster, Mg(2+)
  Regulation: Is highly competitively inhibited by the fungal sesquiterpenoid aspterric acid, which is effective as a herbicide in spray applications.
  Location: Plastid, chloroplast
  Function: Functions in the biosynthesis of branched-chain amino acids. Catalyzes the dehydration of (2R,3R)-2,3-dihydroxy-3-methylpentanoate (2,3-dihydroxy-3-methylvalerate) into 2-oxo-3-methylpentanoate (2-oxo-3-methylvalerate) and of (2R)-2,3-dihydroxy-3-methylbutanoate (2,3-dihydroxyisovalerate) into 2-oxo-3-methylbutanoate (2-oxoisovalerate), the penultimate precursor to L-isoleucine and L-valine, respectively.
  Evidence for the pathway: curator inference (PMID:12242394)
Step 4 of 4: Branched-chain-amino-acid aminotransferase 2, chloroplastic, gene BCAT2 (At1g10070), UniProt Q9M439, EC 2.6.1.42
  L-leucine + 2-oxoglutarate = 4-methyl-2-oxopentanoate + L-glutamate [RHEA:18321] PMID:18318836
  L-isoleucine + 2-oxoglutarate = (S)-3-methyl-2-oxopentanoate + L-glutamate [RHEA:24801] PMID:18318836
  L-valine + 2-oxoglutarate = 3-methyl-2-oxobutanoate + L-glutamate [RHEA:24813] PMID:18318836
  Cofactors: pyridoxal 5'-phosphate
  Location: Plastid, chloroplast
  Function: Converts 2-oxo acids to branched-chain amino acids. Shows activity with L-Leu, L-Ile and L-Val as amino donors and 2-oxoglutarate as an amino acceptor, but no activity for D-isomers of Leu, Ile, Val, Asp, Glu or Ala.
Step 4 of 4: Branched-chain-amino-acid aminotransferase 3, chloroplastic, gene BCAT3 (At3g49680), UniProt Q9M401, EC 2.6.1.42, 2.6.1.88
  L-leucine + 2-oxoglutarate = 4-methyl-2-oxopentanoate + L-glutamate [RHEA:18321] PMID:18162591
  L-isoleucine + 2-oxoglutarate = (S)-3-methyl-2-oxopentanoate + L-glutamate [RHEA:24801] PMID:18162591
  L-valine + 2-oxoglutarate = 3-methyl-2-oxobutanoate + L-glutamate [RHEA:24813] PMID:18162591
  a 2-oxocarboxylate + L-methionine = 4-methylsulfanyl-2-oxobutanoate + an L-alpha-amino acid [RHEA:31763] PMID:18162591
  Cofactors: pyridoxal 5'-phosphate
  Regulation: Inhibited by Ser- or Thr-derived imine.
  Location: Plastid, chloroplast
Step 4 of 4: Branched-chain-amino-acid aminotransferase 5, chloroplastic, gene BCAT5 (At5g65780), UniProt Q9FYA6, EC 2.6.1.42
  L-leucine + 2-oxoglutarate = 4-methyl-2-oxopentanoate + L-glutamate [RHEA:18321]
  L-isoleucine + 2-oxoglutarate = (S)-3-methyl-2-oxopentanoate + L-glutamate [RHEA:24801]
  L-valine + 2-oxoglutarate = 3-methyl-2-oxobutanoate + L-glutamate [RHEA:24813]
  Cofactors: pyridoxal 5'-phosphate
  Location: Plastid, chloroplast
Step 4 of 4: Branched-chain-amino-acid aminotransferase 6, gene BCAT6 (At1g50110), UniProt Q9LPM9, EC 2.6.1.42
  L-leucine + 2-oxoglutarate = 4-methyl-2-oxopentanoate + L-glutamate [RHEA:18321]
  L-isoleucine + 2-oxoglutarate = (S)-3-methyl-2-oxopentanoate + L-glutamate [RHEA:24801]
  L-valine + 2-oxoglutarate = 3-methyl-2-oxobutanoate + L-glutamate [RHEA:24813]
  Cofactors: pyridoxal 5'-phosphate
  Location: Cytoplasm
